Pathway figure: Parental vitamin deficiency affects the embryonic gene expression of immune-, lipid transport- and apolipoprotein genes
Paper: Parental vitamin deficiency affects the embryonic gene expression of immune-, lipid transport- and apolipoprotein genes. Kaja H. Skjærven, et al. Sci Rep. 2016;6:34535. PMC5059634, F3
Automatic matches of the figure's words to Homo sapiens gene names (unchecked): CS, C5, GAA

Caption: Red colour indicate higher levels, whereas blue colour indicate lower levels of significant different amino acids related metabolites in low 1-C feed group compared to control. Dot size indicate differences in intensity fold change. For calculations of sub pathway enrichment scores see .
